Heterotrimeric GPCR signaling pathway (through Dopamine and G alpha s) ( GPCR Dopamine D1like receptor signaling pathway )
Source: INOH, through Pathway Commons. Organism: Homo sapiens.
The pairs below are inferred automatically from reactions and complexes. Any citations are for those, not for the pair itself. Where INOH names a whole class, such as kinases, every member is listed, tested or not.

Network:
- PPP1CC changes the state of CACNA1C, CACNA1D, CACNA1F, CACNA1S, CACNA2D1, CACNB1, CACNB2, CACNB3, CACNB4, CACNG1, CACNG2, CACNG3, CACNG4, CACNG5, CACNG6, CACNG8, GRIN1, GRIN2A, GRIN2B, GRIN2C, GRIN2D [PMID 10433257].
- PRKACA changes the state of CACNA1C [PMID 10433257, 22100296, 22310722, 24719451, 27251275, 29123182 and 1 more]; CACNA1D, CACNA1F, CACNA1S, CACNA2D1, CACNB1, CACNB2, CACNB3, CACNB4, CACNG1, CACNG2, CACNG3, CACNG4, CACNG5, CACNG6, CACNG8, GRIN1, GRIN2A, GRIN2C, GRIN2D [PMID 10433257]; GRIN2B [PMID 10433257, 24431445]; PPP2R1A, PPP2R1B, PPP2R2B, PPP2R2C, PPP2R3A, PPP2R3B, PPP2R5A, PPP2R5B, PPP2R5C, PPP2R5E, PTPA [PMID 11050161]; PPP2R5D [PMID 9688562, 11050161, 17110335, 18669648, 19651622, 20068231 and 31 more].
- Each of PRKACB, PRKACG changes the state of CACNA1C, CACNA1D, CACNA1F, CACNA1S, CACNA2D1, CACNB1, CACNB2, CACNB3, CACNB4, CACNG1, CACNG2, CACNG3, CACNG4, CACNG5, CACNG6, CACNG8, GRIN1, GRIN2A, GRIN2B, GRIN2C, GRIN2D [PMID 10433257]; PPP2R1A, PPP2R1B, PPP2R2B, PPP2R2C, PPP2R3A, PPP2R3B, PPP2R5A, PPP2R5B, PPP2R5C, PPP2R5D, PPP2R5E, PTPA [PMID 11050161].
- PRKACA controls phosphorylation of CREB1 [PMID 1545823, 2052361, 2573431, 7551568, 7608156, 7798217 and 138 more].
- Each of PRKACB, PRKACG controls phosphorylation of CREB1 [PMID 2052361, 2573431, 7551568, 7608156, 9687510, 9733829 and 15 more].
- Found in complexes with one another: DRD1, GNAS, GNB3, GNGT2 [PMID 14734786, 25733868].
- Found in complexes with one another: DRD5, GNAS, GNB5, GNGT2 [PMID 14734786, 25733868].
- Found in complexes with one another: DRD1, GNB5 [PMID 14734786].
- Found in complexes with one another: DRD5, GNB3 [PMID 14734786].

Genes (44): CACNA1C, CACNA1D, CACNA1F, CACNA1S, CACNA2D1, CACNB1, CACNB2, CACNB3, CACNB4, CACNG1, CACNG2, CACNG3, CACNG4, CACNG5, CACNG6, CACNG8, CREB1, DRD1, DRD5, GNAS, GNB3, GNB5, GNGT2, GRIN1, GRIN2A, GRIN2B, GRIN2C, GRIN2D, PPP1CC, PPP2R1A, PPP2R1B, PPP2R2B, PPP2R2C, PPP2R3A, PPP2R3B, PPP2R5A, PPP2R5B, PPP2R5C, PPP2R5D, PPP2R5E, PRKACA, PRKACB, PRKACG, PTPA